4-Nitrotoluene
KEGG compound C14394
Also called: 1-Methyl-4-nitrobenzene

[Properties]
Formula: C7H7NO2
Exact mass: 137.0477
Mol weight: 137.14

[Cross-references]
CAS: 99-99-0
PubChem: 17395394
ChEBI: 35227
J-GLOBAL: J3.999C
